# References for The Plantaricin JK (Plantaricin JK) Family (TC 1.C.30)

Ahn S.J., R.A. Burne. (2006). The atlA operon of Streptococcus mutans: role in autolysin maturation and cell surface biogenesis. J. Bacteriol. 188: 6877-6888.
Allison, G.E., C. Fremaux and T.R. Klaenhammer (1994). Expansion of bacteriocin activity and host range upon complementation of two peptides encoded within the lactacin F operon. J. Bacteriol. 176: 2235-2241.
Bengtsson, T., B. Zhang, R. Selegård, E. Wiman, D. Aili, and H. Khalaf. (2017). Dual action of bacteriocin PLNC8 αβ through inhibition of Porphyromonas gingivalis infection and promotion of cell proliferation. Pathog Dis 75:.
Diep, D.B., L.S. Håvarstein and I.F. Nes (1995). A bacteriocin-like peptide induces bacteriocin synthesis in Lactobacillus plantarum C11. Mol. Microbiol. 18: 631-639.
Klaenhammer, T.R. (1993). Genetics of bacteriocins produced by lactic acid bacteria. FEMS Microbiol. Rev. 12: 39-85.
Moll, G.N., E. van den Akker, H.H. Hauge, J. Nissen-Meyer, I.F. Nes, W.N. Konings and A.J.M. Driessen (1999). Complementary and overlapping selectivity of the two-peptide bacteriocins plantaricin EF and JK. J. Bacteriol. 181: 4848-4852.
Moll, G.N., W.N. Konings and A.J.M. Driessen (1999). Bacteriocins: mechanism of membrane insertion and pore formation. Antonie van Leeuwenhoek 76: 185-198.
Nes, I.F., D.B. Diep, L.S. Håvarstein, M.B. Brurberg, V. Eijsink and H. Holo (1996). Biosynthesis of bacteriocins in lactic acid bacteria. Antonie van Leeuwenhoek 70: 113-128.
Oppegård, C., P. Rogne, L. Emanuelsen, P.E. Kristiansen, G. Fimland, and J. Nissen-Meyer. (2007). The two-peptide class II bacteriocins: structure, production, and mode of action. J. Mol. Microbiol. Biotechnol. 13: 210-219.
Sahl, H.-G. and G. Bierbaum (1998). Lantibiotics: biosynthesis and biological activities of uniquely modified peptides from Gram-positive bacteria. Annu. Rev. Microbiol. 52: 41-79.
Sharma, A. and S. Srivastava. (2014). Anti-Candida activity of two-peptide bacteriocins, plantaricins (Pln E/F and J/K) and their mode of action. Fungal Biol 118: 264-275.
Venema, K., G. Venema and J. Kok (1995). Lactococcal bacteriocins: mode of action and immunity. Trends Microbiol. 3: 299-304.